Organism: Homo sapiens
Source: DisGeNet, disease

Members (237):
1. ABCB5, ABL1, ACER3, ACVR1, ADAMTS20, AKR1B10, AKT1, AKT3, ALK, APEX1, ARL2, ARL5B, ARNT, ASF1A, ASIP, ATM, AURKA, BAP1, BATF2, BRAF, BRCA2, BZW1, C11orf68, CAPN1, CASP10, CASP8, CBS, CCDC63, CCND1, CD163L1, CDK2, CDK4, CDKN1C, CDKN2A, CLNS1A, CLU, CNNM1, COL2A1, CP, CPT1C, CSF2, CSF3, CST6, CTH, CTLA4, CTNNB1, CUBN, CUL3, CUX1, CYP1B1
2. DCBLD1, DCC, DDB2, DDIT4L, DLG2, DNAJC1, DNAJC15, DRAP1, DSC1, E2F1, ECHDC1, EDA, EIF1AD, EP300, EPB41, EPHX3, EPO, EPOR, ERBB4, ERCC1, ERCC2, ERCC3, ERCC4, ERCC5, F2RL1, FASLG, FASN, FAT4, FHIP2A, FLT1, FTO, GAB2, GDF15, GLO1, GNA11, GNAQ, GOPC, GPAM, GPHA2, GRIN2A, GRM3, HDAC2, HDAC6, HIKESHI, HOXA9, HOXB13, HOXD12, HPSE, HRAS, HS3ST5
3. HSPA1A, IFNA13, IFNA2, IFNA5, IFNB1, IFNG, IL1RAPL1, IL2, INCENP, IQCH, JAKMIP2, KHDRBS2, KIT, KLRB1, KLRK1, LGALS3, LRP1B, LXN, MAGEA1, MAGEC1, MAP2K1, MAP2K2, MAP3K5, MAP3K9, MC1R, MDM2, MELTF, MITF, MLANA, MLLT10, MMP8, MPST, MRPL49, MTAP, MTPAP, MX2, MYO1B, MYO7A, NDRG1, NF1, NF2, NFKBIE, NPAP1, NPPA, NRAS, NT5DC1, NUS1, PAK1, PARP1, PAX4
4. PAX6, PCDHB8, PDCD1, PDGFRA, PHGDH, PIK3CA, PIP4K2A, PKMYT1, PLCB4, PMEL, POMC, POT1, PPARD, PPARG, PPP1R14B, PPP6C, PRAME, PRDX2, PRSS23, PTEN, PTER, PTGS2, PTK2B, PTPRK, PTPRO, QPCT, RAC1, RAC2, RAF1, RAI1, RAP1GAP, RASA2, RAX, REC8, RET, RFX6, RIN1, ROS1, RPP38, RPS3, SAC3D1, SDHD, SETDB1, SF1, SIPA1, SLC15A2, SLC17A5, SLC25A45, SLC35G2, SLC39A12
5. SLC45A2, SLC5A5, SLC6A11, STAG2, STIP1, STK11, STX17, SUZ12, SYK, SYT4, TAS2R60, TERT, TFPI2, TLR4, TMEM132B, TMEM30B, TNC, TNF, TNFRSF19, TP53, TRAPPC1, TRRAP, TSPYL4, TYR, TYRP1, UBR4, UGT2B10, USP6NL, VEGFC, VGLL2, WDR74, WFDC1, XPA, XPC, XRCC3, ZNF438, ZNF831

Category: melanoma